5-Diazouracil
KEGG compound C14480
Also called: 2,6-Dioxo-5-diazopyrimidine

## Properties
  Formula: C4H2N4O2
  Exact mass: 138.0178
  Mol weight: 138.0843

## Cross-references
  CAS: 2435-76-9
  PubChem: 17395480
  ChEBI: 34454
  NIKKAJI: J156.548F
